# telomerase RNA component interacting RNase
KEGG ortholog K01149
Symbol: TRIR
EC: 3.1.13.-

Functional classification
KEGG Orthology (KO) > Brite Hierarchies > Protein families: genetic information processing > DNA replication proteins
DNA replication proteins > Eukaryotic type > DNA Replication Termination Factors > Other termination factors

Genes in model organisms
Homo sapiens (human): TRIR
Mus musculus (house mouse): Trir
Rattus norvegicus (rat): Trir
Danio rerio (zebrafish): trir

References
Xie J et al. Identification of an RNase that preferentially cleaves A/G nucleotides. Sci Rep 7:45207 (2017) PMID:28322335
